ATG15 (SGD:S000000664)
Organism: Saccharomyces cerevisiae S288C
Type: Gene Ontology causal activity model

Annotated activities:
- ATG15 has glycerophospholipase activity; input phosphatidylethanolamine [mutant phenotype: PMID 27543826]
- ATG15 has glycerophospholipase activity; input phosphatidyl-L-serine [mutant phenotype: PMID 27543826]
- ATG15 has glycerophospholipase activity; input cardiolipin [mutant phenotype: PMID 27543826]
- ATG15 acts in pexophagy [mutant phenotype: PMID 31332264]
- ATG15 acts in multivesicular body membrane disassembly [mutant phenotype: PMID 12499386]
- ATG15 acts in piecemeal microautophagy of the nucleus [mutant phenotype: PMID 18701704]
- ATG15 acts in phosphatidylserine catabolic process [mutant phenotype: PMID 27543826]
- ATG15 acts in membrane disassembly [direct assay: PMID 11085977]
- ATG15 acts in autophagy [mutant phenotype: PMID 11566994]
- ATG15 acts in neutral lipid catabolic process [mutant phenotype: PMID 26061644]
- ATG15 acts in vacuolar protein processing [mutant phenotype: PMID 11085977]
Other statements:
- ATG15 (located in endoplasmic reticulum) [high throughput direct assay: PMID 26928762]
- ATG15 (located in membrane) [direct assay: PMID 11085977]
- ATG15 (located in vacuolar lumen) [direct assay: PMID 11566994]